holo-[non-ribosomal peptide synthase] (cpd42858) in ModelSEED biochemistry

Consumed in:
- salicylate-adenylate + holo-[non-ribosomal peptide synthase] <=> AMP + H+ + salicyl-[non-ribosomal peptide synthase] (rxn52332)
- ATP + SALC + holo-[non-ribosomal peptide synthase] <=> PPi + AMP + salicyl-[non-ribosomal peptide synthase] (rxn55101)